A KEGG ortholog group

Pathways
- Protein processing in endoplasmic reticulum (map04141)

Functional classification
- KEGG Orthology (KO) > Brite Hierarchies > Protein families: genetic information processing > Membrane trafficking
- Membrane trafficking > Endoplasmic reticulum (ER) - Golgi transport > Others > TRAP complex

The ortholog described above: translocon-associated protein subunit beta
KEGG ortholog K13250
Symbol: SSR2

Genes in model organisms
- Homo sapiens (human): SSR2
- Mus musculus (house mouse): Ssr2
- Drosophila melanogaster (fruit fly): SsRbeta
- Caenorhabditis elegans (nematode): trap-2
- Arabidopsis thaliana (thale cress): AT5G14030
- Rattus norvegicus (rat): Ssr2
- Danio rerio (zebrafish): ssr2
- Oryza sativa japonica (Japanese rice): 4326440, 4337538

References
- Bodescot M and Brison O. Cloning and sequence analysis of the beta subunit of the human translocon-associated protein. Biochim Biophys Acta 1217:101-2 (1994) PMID:8286409
- Nagasawa K et al. Simultaneous induction of the four subunits of the TRAP complex by ER stress accelerates ER degradation. EMBO Rep 8:483-9 (2007) doi:10.1038/sj.embor.7400933
